Ortholog: carbon starvation protein
KEGG ortholog K06200
Symbol: cstA

[Functional classification]
  KEGG Orthology (KO) > Brite Hierarchies > Protein families: signaling and cellular processes > Transporters
  Transporters > Other transporters > Electrochemical potential-driven transporters

[Genes in model organisms]
  Escherichia coli K-12 MG1655: cstA
  Bacillus subtilis subsp. subtilis 168: cstA
  Mycobacterium tuberculosis H37Rv: cstA
  Pseudomonas aeruginosa PAO1: PA4606

[Cross-references]
  COG: COG1966
  TC: 2.A.114.1

[References]
  Schultz JE and Matin A. Molecular and functional characterization of a carbon starvation gene of Escherichia coli. J Mol Biol 218:129-40 (1991) PMID:1848300
  Dubey AK et al. CsrA regulates translation of the Escherichia coli carbon starvation gene, cstA, by blocking ribosome access to the cstA transcript. J Bacteriol 185:4450-60 (2003) doi:10.1128/JB.185.15.4450-4460.2003
  Hwang S et al. Peptide Transporter CstA Imports Pyruvate in Escherichia coli K-12. J Bacteriol 200:e00771-17 (2018) doi:10.1128/JB.00771-17
